Curated chemical-gene interactions, Comparative Toxicogenomics Database
Organism: Homo sapiens

The compound results in increased expression of mRNA:
- CYP2B6, CYP3A4 (PMID 36356836)

Compound: 2-naphthalenethiol (MeSH C401958)
